Calcium/calmodulin-dependent protein kinase kinase 2 mediates pleiotropic effects of epidermal growth factor in cancer cells.
Source: Biofactoid, through Pathway Commons. Organism: Homo sapiens.
Pathway Commons derived these pairs by rule from the database's reactions. Any PMIDs belong to those reactions, and may not test the pair.

Network:
calcium(2+) affects AKT1, CAMKK2, CAMKMT.
CAMKK2 changes the state of AKT1 [PMID 28634229].
Each of CAMKK2, CAMKMT controls phosphorylation of AKT1.
AKT1 controls expression of PFKP.
Found in complexes with one another: CAMKK2, CAMKMT.
Found in complexes with one another: EGF, EGFR.

Genes (6): AKT1, CAMKK2, CAMKMT, EGF, EGFR, PFKP
Small molecules (1): calcium(2+)